MNXR134475: reaction in the MetaNetX namespace

Reaction: 5alpha-cholestane-3beta,5,6beta-triol (MNXM2201) = 5,6beta-epoxy-5alpha-cholestan-3beta-ol (MNXM37920) + H2O (WATER)
Mass and charge balanced.
EC numbers: 3.3.2.-

The same reaction in each source database:
- ModelSEED rxn03279: H2O + Cholesterol-5alpha,6beta-epoxide = 3beta,5alpha,6beta-Cholestanetriol
